# CCNB1
Organism: Homo sapiens
Modification: phosphorylation
Protein name: G2/mitotic-specific cyclin-B1

Substrates and sites (the sources may list a subunit or partner of the modifying enzyme):
1. ABI1: Ser216 [SIGNOR; PMID 21900237]
2. AKAP12: Thr767 [PhosphoSite, REACH, SIGNOR, Sparser; PMID 23063527, 23787043, 24239028, 30414309]
3. AMBRA1: Thr1238 [SIGNOR; PMID 37584777]; Ser1252 [SIGNOR; PMID 37584777]
4. AMPH: Ser272 [HPRD, KEA, PhosphoSite, SIGNOR, phosphoELM; PMID 11113134]; Ser276 [HPRD, KEA, PhosphoSite, SIGNOR, phosphoELM; PMID 11113134]; Ser285 [HPRD, KEA, PhosphoSite, SIGNOR, phosphoELM; PMID 11113134, 17570479]
5. ARHGEF2: Ser960 [PhosphoSite, SIGNOR; PMID 17488622]
6. CASP8: Ser387 [RLIMS-P, SIGNOR; PMID 20937773]
7. CASP9: Thr125 [REACH, RLIMS-P, SIGNOR; PMID 17466630, 27580936, 16287866]
8. CC2D1A: Ser208 [SIGNOR; PMID 20171170]
9. CDC25A: Ser116 [SIGNOR, Sparser; PMID 27038604, 12411508]
10. CDC25B: Ser160 [SIGNOR; PMID 12107172]
11. CDC25C: Thr48 [SIGNOR; PMID 10864927]; Thr67 [SIGNOR; PMID 10864927]; Ser122 [SIGNOR; PMID 10864927]; Thr130 [SIGNOR; PMID 10864927]; Ser214 [SIGNOR; PMID 10864927]
12. CDC7: Thr376 [HPRD, KEA, PhosphoSite, SIGNOR; PMID 10846177]
13. CKAP2: Thr623 [PhosphoSite, RLIMS-P, SIGNOR, phosphoELM; PMID 19369249]
14. CLIP1: Thr287 [SIGNOR; PMID 19687009]
15. DDX3X: Thr204 [SIGNOR; PMID 16280325]; Thr323 [SIGNOR; PMID 16280325]
16. DNM1L: Ser585 [SIGNOR; PMID 17301055]
17. ECT2: Thr373 [SIGNOR; PMID 16170345]; Thr846 [SIGNOR; PMID 16247472]
18. FERMT1: Ser174 [SIGNOR; PMID 35469017]; Ser176 [SIGNOR; PMID 35469017]; Ser179 [SIGNOR; PMID 35469017]
19. FERMT2: Ser175 [SIGNOR; PMID 35469017]; Ser177 [SIGNOR; PMID 35469017]; Ser180 [SIGNOR; PMID 35469017]; Ser186 [SIGNOR; PMID 35469017]
20. FOXM1: Ser251 [SIGNOR; PMID 19737929]; Thr611 [SIGNOR; PMID 19737929]
21. GORASP1: Ser373 [SIGNOR; PMID 15678101]
22. KAT5: Ser86 [HPRD, KEA, PhosphoSite, SIGNOR; PMID 12468530, 18669648, 16103124]; Ser90 [HPRD, KEA, SIGNOR; PMID 12468530, 18669648]; Ser119 [HPRD, KEA, PhosphoSite, phosphoELM; PMID 12468530, 18669648]; Ser123 [HPRD, KEA, PhosphoSite, phosphoELM; PMID 12468530, 18669648]
23. KIF22: Thr463 [SIGNOR; PMID 12727876]
24. KIF4A: Thr1161 [PhosphoSite, SIGNOR; PMID 29771379]
25. KMT5A: Ser100 [SIGNOR; PMID 20966048]
26. LATS1: Ser613 [SIGNOR; PMID 12372621]
27. MAPK6: Ser684 [SIGNOR; PMID 20236090]; Ser688 [PhosphoSite, Reactome, SIGNOR; PMID 20236090]; Thr698 [PhosphoSite, Reactome, SIGNOR; PMID 20236090]; Ser705 [SIGNOR; PMID 20236090]
28. MASTL: Thr194 [SIGNOR; PMID 22354989]; Thr207 [SIGNOR; PMID 22354989]
29. MCL1: Thr92 [REACH, RLIMS-P, SIGNOR, Sparser; PMID 20526282, 24814761, 27418942, 27738316, 27927753, 18676833]
30. MEF2C: Ser396 [HPRD, KEA, PhosphoSite, REACH, SIGNOR; PMID 16478538]; Ser406 [HPRD, PhosphoSite, phosphoELM]
31. MTHFR: Thr34 [PhosphoSite, REACH, RLIMS-P, SIGNOR, Sparser; PMID 24769206, 28820331]
32. MYOD1: Ser200 [SIGNOR; PMID 14749395, 21902831]
33. NCOA3: Ser728 [HPRD, PhosphoSite, REACH, SIGNOR, Sparser, phosphoELM; PMID 22163316]
34. NDE1: Thr191 [PhosphoSite, SIGNOR; PMID 16682949]; Thr215 [HPRD, KEA, PhosphoSite, SIGNOR, Sparser, phosphoELM; PMID 12556484, 18669648, 20068231, 24093049, 16682949]; Thr228 [PhosphoSite, SIGNOR; PMID 16682949]; Thr243 [PhosphoSite, SIGNOR; PMID 16682949]; Thr246 [PhosphoSite, REACH, SIGNOR, Sparser; PMID 24093049, 29930206, 33390896, 16682949]; Ser282 [PhosphoSite, SIGNOR; PMID 16682949]
35. NDUFA12: Thr120 [SIGNOR; PMID 24746669]
36. NDUFB6: Ser29 [SIGNOR; PMID 24746669]; Ser55 [PhosphoSite, SIGNOR; PMID 24746669]
37. NDUFS2: Ser364 [PhosphoSite, SIGNOR; PMID 24746669]
38. NDUFV1: Thr383 [SIGNOR; PMID 24746669]
39. NME1: Ser120 [SIGNOR; PMID 18234856]
40. NPM1: Thr199 [SIGNOR; PMID 12058066]; Thr234 [SIGNOR; PMID 12058066]; Thr237 [SIGNOR; PMID 12058066]
41. PBK: Thr9 [HPRD, KEA, PhosphoSite, SIGNOR, phosphoELM; PMID 15541388, 19413330, 20068231]
42. PLEC: Thr4539 [SIGNOR; PMID 19709076, 8626512]
43. PTPN1: Ser386 [REACH, RLIMS-P, SIGNOR; PMID 23348582]
44. RANGAP1: Thr409 [SIGNOR; PMID 15037602]; Ser428 [KEA, SIGNOR; PMID 17570479, 15037602]; Ser442 [SIGNOR; PMID 15037602]
45. RGCC: Thr111 [SIGNOR; PMID 11687586]
46. RUNX1: Ser21 [SIGNOR; PMID 21059642]; Ser397 [SIGNOR; PMID 21059642]
47. SIRT1: Ser540 [SIGNOR; PMID 19107194]
48. SIRT3: Thr150 [SIGNOR; PMID 26141949]; Ser159 [SIGNOR; PMID 26141949]
49. SP1: Thr739 [HPRD, PhosphoSite, REACH, SIGNOR, Sparser, phosphoELM; PMID 20150555, 22266860, 25398907, 28831131]
50. SQSTM1: Thr269 [SIGNOR; PMID 20974803]; Ser272 [HPRD, PhosphoSite, REACH, SIGNOR, Sparser, phosphoELM; PMID 20974803, 22424619, 23856904, 26279575, 28963527, 29423120, 30332964]
51. SREBF1: Ser439 [SIGNOR; PMID 16880739]
52. TP53BP1: Ser1678 [SIGNOR; PMID 30685087]
53. TP73: Thr86 [HPRD, KEA, PhosphoSite, REACH, SIGNOR, phosphoELM; PMID 12676926, 15985436, 17620410]
54. TSC1: Thr417 [SIGNOR; PMID 14551205]; Ser584 [SIGNOR; PMID 14551205]; Thr1047 [SIGNOR; PMID 14551205]
55. UHRF1: Ser639 [PhosphoSite, SIGNOR; PMID 22411829]
56. UNG: Ser12 [SIGNOR; PMID 18079698]; Ser14 [SIGNOR; PMID 18079698]; Ser23 [SIGNOR; PMID 18079698]; Thr60 [SIGNOR; PMID 18079698]; Ser64 [HPRD, PhosphoSite, SIGNOR, phosphoELM; PMID 18079698]
57. USP24: Ser1616 [PhosphoSite, SIGNOR; PMID 27991932]; Ser2047 [PhosphoSite, SIGNOR; PMID 27991932]; Ser2604 [PhosphoSite, SIGNOR; PMID 27991932]
58. USP9X: Ser2547 [PhosphoSite, REACH, SIGNOR; PMID 32152317]
59. WEE1: Ser123 [SIGNOR; PMID 23051732]
60. WWTR1: Ser90 [SIGNOR; PMID 26375055]; Ser105 [PhosphoSite, SIGNOR; PMID 26183396, 26375055]; Thr326 [SIGNOR; PMID 26375055]; Thr346 [PhosphoSite, SIGNOR; PMID 26375055]
61. YAP1: Ser138 [SIGNOR; PMID 26933062]; Thr143 [SIGNOR; PMID 26933062]; Ser367 [SIGNOR; PMID 26933062]
62. ZC3HC1: Ser395 [SIGNOR; PMID 17389604]